Reaction: L-glutamate 5-semialdehyde + L-alanine = pyruvate + L-ornithine
Mass and charge balanced.
Compounds:
- L-glutamate 5-semialdehyde (MNXM1093051; chebi:58066), C5H9NO3, charge 0, SMILES [NH3+][C@@H](CCC=O)C(=O)[O-]
- L-alanine (MNXM1105732; chebi:57972), C3H7NO2, charge 0, SMILES C[C@H]([NH3+])C(=O)[O-]
- pyruvate (MNXM23; chebi:15361), C3H3O3, charge -1, SMILES CC(=O)C(=O)[O-]
- L-ornithine (MNXM741175; chebi:46911), C5H13N2O2, charge 1, SMILES [NH3+]CCC[C@H]([NH3+])C(=O)[O-]

The same reaction in each source database:
- ModelSEED: Pyruvate + Ornithine = L-Alanine + L-Glutamate5-semialdehyde

Names: Ornithine ketoacid aminotransferase; ORNITHINE--OXO-ACID-AMINOTRANSFERASE-RXN.m.chlamyexp.L-ALPHA-ALANINE_PYRUVATE; Ornithine aminotransferase; Ornithine--oxo-acid aminotransferase; ornithine aminotransferase
EC numbers: 2.6.1.13 (ornithine aminotransferase)
Source identifiers: ModelSEED rxn38907
MetaNetX MNXR182599
